MNXR193587: 20alpha-hydroxysteroid dehydrogenase

Reaction: 3alpha,20alpha-dihydroxy-5beta-pregnane (MNXM1364379) + NAD(P) (MNXM137) = 3alpha-hydroxy-5beta-pregnan-20-one (MNXM1369259) + NAD(P)H (MNXM162231)
Not balanced or not checked.
EC numbers: 1.1.1.149 (20alpha-hydroxysteroid dehydrogenase)

The same reaction in each source database:
- MetaCyc RXN-21986: pregnanediol + NAD(P)+ <= pregnanolone + NAD(P)H + H+
